A drug

[Properties]
  Component: Fexofenadine hydrochloride, Pseudoephedrine hydrochloride

[Efficacy]
  Antiallergic

[Diseases]
  Allergic rhinitis

The drug described above: Fexofenadine hydrochloride and pseudoephedrine hydrochloride
KEGG drug D10252
Also called: Allegra-d (TN)

[Classification]
  Anatomical Therapeutic Chemical (ATC) classification > R RESPIRATORY SYSTEM > R01 NASAL PREPARATIONS > R01B NASAL DECONGESTANTS FOR SYSTEMIC USE > R01BA Sympathomimetics > R01BA52 Pseudoephedrine, combinations
  Therapeutic category of drugs in Japan > 4  Agents affecting cellular function > 44  Allergic agents > 449  Miscellaneous > 4490  Miscellaneous
  Risk category of Japanese OTC drugs > Drugs requiring guidance > New approved switch OTC drugs > Fexofenadine hydrochloride and pseudoephedrine hydrochloride
  Rx-to-OTC switch list in the USA [br08315.html]
  Rx-to-OTC switch list in Japan [br08314.html]

[Comment]
  Therapeutic category: 4490
  ATC code: R01BA52
  Product: D10252<JP>

[Cross-references]
  PubChem: 163312283
